Target: AEBP2+EED+EZH2+RBBP4+SUZ12
Organism: Homo sapiens
Identifier: complex of O75530_Q09028_Q15022_Q15910_Q6ZN18

Regulation collected from pathway and interaction resources:
ASXL1 (Polycomb group protein ASXL1) activates AEBP2+EED+EZH2+RBBP4+SUZ12 [SIGNOR; PMID 22897849]
ATRX (Chromatin remodeler ATRX) activates AEBP2+EED+EZH2+RBBP4+SUZ12 [SIGNOR; PMID 25417162]
GTF2I (General transcription factor II-I) activates AEBP2+EED+EZH2+RBBP4+SUZ12 [SIGNOR; PMID 17970752]
MAPK14 (Mitogen-activated protein kinase 14) activates AEBP2+EED+EZH2+RBBP4+SUZ12 [SIGNOR; PMID 20887952]
YY1 (Transcriptional repressor protein YY1) activates AEBP2+EED+EZH2+RBBP4+SUZ12 [SIGNOR; PMID 17158804]

Intercellular roles and location: intracellular